Organism: Homo sapiens
Source: CollecTRI
Content: signed transcription factor to target gene interactions collected from curated and text-mined resources

Activated targets (4):
- NEUROD1 (neuronal differentiation 1): GEREDB; PMID 15363391
- NEUROD4 (neuronal differentiation 4): GEREDB; PMID 15363391
- PROX1 (prospero homeobox 1): GEREDB; PMID 15363391
- PTF1A (pancreas associated transcription factor 1a): SIGNOR; PMID 17075007

Repressed targets (1):
- ASCL1 (achaete-scute family bHLH transcription factor 1): GEREDB, Pavlidis2021; PMID 17728344, 24257627

Targets with no sign in the literature, counted as activated by default (3):
- DLL4 (delta like canonical Notch ligand 4): GEREDB, Pavlidis2021; PMID 17728344, 24257627
- NR4A2 (nuclear receptor subfamily 4 group A member 2): GEREDB; PMID 19692620
- PANK2 (pantothenate kinase 2): TRRUST; PMID 20603201

Transcription factor: FOXN4 (forkhead box N4)
